MNXR105558: Amino Acid-Polyamine-Organocation (APC)

Reaction: L-threonine [side 1] + L-methionine [side 2] = L-threonine [side 2] + L-methionine [side 1]
Mass and charge balanced. Transport between compartments.
Compounds:
- L-threonine (MNXM142; chebi:57926), C4H9NO3, charge 0, SMILES C[C@@H](O)[C@H]([NH3+])C(=O)[O-]
- L-methionine (MNXM738804; chebi:57844), C5H11NO2S, charge 0, SMILES CSCC[C@H]([NH3+])C(=O)[O-]
EC numbers: 2.A.3.8.1

The same reaction in each source database:
- BiGG r1605 (Amino Acid-Polyamine-Organocation (APC)): L-Methionine [cytosol] + L-Threonine [extracellular] = L-Threonine [cytosol] + L-Methionine [extracellular]
- VMH r1605: L-threonine [cytosol] + L-methionine [extracellular] => L-threonine [extracellular] + L-methionine [cytosol]
